Mitochondrial ATP synthase antagonism leading to growth inhibition (1)
Adverse outcome pathway 290, AOP-Wiki

Events in order:
1. Molecular initiating event: Increase, Mitochondrial ATP synthase antagonism [molecular level]
2. Key event: Decrease, Adenosine triphosphate pool [cellular level]
3. Key event: Decrease, Cell proliferation [cellular level]
4. Adverse outcome: Decrease, Growth [individual level]

Causal links:
- Increase, Mitochondrial ATP synthase antagonism leads to Decrease, Adenosine triphosphate pool (adjacent)
- Decrease, Adenosine triphosphate pool leads to Decrease, Cell proliferation (adjacent)
- Decrease, Cell proliferation leads to Decrease, Growth (adjacent)

Prototypical stressors: 5-Azacytidine (CAS 320-67-2); Decitabine (CAS 2353-33-5); Sinefungin (CAS 58944-73-3); Psammaplin A; Hydralazine hydrochloride (CAS 304-20-1); Zebularine; RG 108; Temozolomide (CAS 85622-93-1)

Taxa (evidence): Daphnia magna
Life stages: Adult, reproductively mature, Juvenile
Sex: Female

Regulatory relevance (Decrease, Growth):
Growth is a regulatory relevant chronic toxicity endpoint for almost all organisms. Multiple OECD test guidelines have included growth either as a main endpoint of concern, or as an additional endpoint to be considered in the toxicity assessments. Relevant test guidelines include, but not only limited to:
-Test No. 201: Freshwater Alga and Cyanobacteria, Growth Inhibition Test
-Test No. 208: Terrestrial Plant Test: Seedling Emergence and Seedling Growth Test
-Test No. 211: Daphnia magna Reproduction Test
-Test No. 212: Fish, Short-term Toxicity Test on Embryo and Sac-Fry Stages
-Test No. 215: Fish, Juvenile Growth Test
-Test No. 221: Lemna sp. Growth Inhibition Test
-Test No. 228: Determination of Developmental Toxicity to Dipteran Dung Flies (Scathophaga stercoraria L. (Scathophagidae), Musca autumnalis De Geer (Muscidae))
-Test No. 241: The Larval Amphibian Growth and Development Assay (LAGDA)
-Test No. 407: Repeated Dose 28-day Oral Toxicity Study in Rodents
-Test No. 408: Repeated Dose 90-Day Oral Toxicity Study in Rodents
-Test No. 416: Two-Generation Reproduction Toxicity
-Test No. 422: Combined Repeated Dose Toxicity Study with the Reproduction/Developmental Toxicity Screening Test
-Test No. 443: Extended One-Generation Reproductive Toxicity Study
-Test No. 453: Combined Chronic Toxicity/Carcinogenicity Studies